Curated chemical-gene interactions, Comparative Toxicogenomics Database
Organism: Macaca fascicularis

Interactions in context:
- CYP3A4 protein polymorphism results in increased hydroxylation of the compound (PMID 30412386)

Compound: Midazolam (MeSH D008874)
